Cadmium Chloride (part 22 of 32)
Mus musculus, Comparative Toxicogenomics Database, MeSH D019256

- [Cadmium Chloride results in increased abundance of Cadmium] which results in decreased expression of RPL34 mRNA (PMID 37236586)
- [Cadmium Chloride results in increased abundance of Cadmium] which results in increased expression of RPL34 mRNA (PMID 33387572, 36114956)
- [Cadmium Chloride results in increased abundance of Cadmium] which results in increased expression of RPL34-PS1 mRNA (PMID 33387572)
- [Cadmium Chloride results in increased abundance of Cadmium] which results in increased expression of RPL35 mRNA (PMID 36114956)
- [Cadmium Chloride results in increased abundance of Cadmium] which results in increased expression of RPL36 mRNA (PMID 36114956)
- [Cadmium Chloride results in increased abundance of Cadmium] which results in increased expression of RPL41 mRNA (PMID 28111341)
- [Cadmium Chloride results in increased abundance of Cadmium] which results in increased expression of RPL5 mRNA (PMID 37236586, 37325564)
- [Cadmium Chloride results in increased abundance of Cadmium] which results in increased expression of RPL6 mRNA (PMID 37325564)
- [Methylnitronitrosoguanidine co-treated with Cadmium Chloride] results in increased expression of RPL7 mRNA (PMID 19840844)
- [Cadmium Chloride results in increased abundance of Cadmium] which results in increased expression of RPL7L1 mRNA (PMID 37325564)
- [Cadmium Chloride results in increased abundance of Cadmium] which results in increased expression of RPN1 mRNA (PMID 37325564)
- [Cadmium Chloride results in increased abundance of Cadmium] which results in increased expression of RPPH1 mRNA (PMID 37236586)
- [Cadmium Chloride results in increased abundance of Cadmium] which results in decreased expression of RPRD1A mRNA (PMID 37236586)
- [Cadmium Chloride results in increased abundance of Cadmium] which results in increased expression of RPS19BP1 mRNA (PMID 37236586)
- [Cadmium Chloride results in increased abundance of Cadmium] which results in decreased expression of RPS20 mRNA (PMID 37236586)
- [Methylnitronitrosoguanidine co-treated with Cadmium Chloride] results in increased expression of RPS20 mRNA (PMID 19840844)
- [Cadmium Chloride results in increased abundance of Cadmium] which results in decreased expression of RPS23 mRNA (PMID 28111341, 37236586)
- [Cadmium Chloride results in increased abundance of Cadmium] which results in decreased expression of RPS24 mRNA (PMID 37236586)
- [Cadmium Chloride results in increased abundance of Cadmium] which results in increased expression of RPS24 mRNA (PMID 37325564)
- [Cadmium Chloride results in increased abundance of Cadmium] which results in increased expression of RPS26 mRNA (PMID 33387572)
- [Cadmium Chloride results in increased abundance of Cadmium] which results in increased expression of RPS26-PS1 mRNA (PMID 33387572)
- [Cadmium Chloride results in increased abundance of Cadmium] which results in decreased expression of RPS27A mRNA (PMID 28111341)
- [Cadmium Chloride results in increased abundance of Cadmium] which results in increased expression of RPS3A1 mRNA (PMID 37325564)
- [Cadmium Chloride co-treated with TGFB1 protein] results in increased phosphorylation of RPS6 protein (PMID 28342888)
- Egtazic Acid inhibits the reaction [Cadmium Chloride results in increased phosphorylation of RPS6 protein] (PMID 21544200)
- Sirolimus inhibits the reaction [[Cadmium Chloride co-treated with TGFB1 protein] results in increased phosphorylation of RPS6 protein] (PMID 28342888)
- [Cadmium Chloride results in increased abundance of Cadmium] which results in increased expression of RPS6KA2 mRNA (PMID 37325564)
- [Cadmium Chloride results in increased abundance of Cadmium] which results in increased expression of RPS6KA4 mRNA (PMID 37236586)
- [Cadmium Chloride results in increased abundance of Cadmium] which results in increased expression of RPS6KA6 mRNA (PMID 37325564)
- 1,2-bis(2-aminophenoxy)ethane N,N,N',N'-tetraacetic acid acetoxymethyl ester inhibits the reaction [Cadmium Chloride results in increased phosphorylation of RPS6KB1 protein] (PMID 21544200)
- 4,6-dimorpholino-N-(4-nitrophenyl)-1,3,5-triazin-2-amine inhibits the reaction [Cadmium Chloride results in decreased phosphorylation of RPS6KB1 protein] (PMID 35843418)
- Acetylcysteine inhibits the reaction [Cadmium Chloride results in increased phosphorylation of RPS6KB1 protein] (PMID 24299490)
- Egtazic Acid inhibits the reaction [Cadmium Chloride results in increased phosphorylation of RPS6KB1 protein] (PMID 21544200)
- Sirolimus inhibits the reaction [Cadmium Chloride results in increased phosphorylation of RPS6KB1 protein] (PMID 24299490)
- Trehalose inhibits the reaction [Cholesterol inhibits the reaction [Cadmium Chloride results in increased cleavage of RPS6KB1 protein]] (PMID 29486218)
- Trifluoperazine inhibits the reaction [Cadmium Chloride results in increased phosphorylation of RPS6KB1 protein] (PMID 21544200)
- [Cadmium Chloride results in increased abundance of Cadmium] which results in decreased expression of RPS6KB2 mRNA (PMID 37236586)
- [Cadmium Chloride results in increased abundance of Cadmium] which results in decreased expression of RPS7 mRNA (PMID 37236586)
- [Cadmium Chloride results in increased abundance of Cadmium] which results in decreased expression of RPS9 mRNA (PMID 37236586)
- [Cadmium Chloride results in increased abundance of Cadmium] which results in decreased expression of RRAGC mRNA (PMID 37236586)
- [Cadmium Chloride results in increased abundance of Cadmium] which results in decreased expression of RRAS2 mRNA (PMID 37236586)
- [Cadmium Chloride results in increased abundance of Cadmium] which affects the expression of RREB1 mRNA (PMID 28111341)
- [Cadmium Chloride results in increased abundance of Cadmium] which results in increased expression of RRM1 mRNA (PMID 37325564)
- [Cadmium Chloride results in increased abundance of Cadmium] which results in increased expression of RRM2 mRNA (PMID 37325564)
- [Cadmium Chloride results in increased abundance of Cadmium] which results in increased expression of RRP12 mRNA (PMID 37325564)
- [Cadmium Chloride results in increased abundance of Cadmium] which results in increased expression of RRP1B mRNA (PMID 28111341)
- [Cadmium Chloride results in increased abundance of Cadmium] which results in increased expression of RRP9 mRNA (PMID 37236586)
- [Cadmium Chloride results in increased abundance of Cadmium] which results in increased expression of RRS1 mRNA (PMID 37325564)
- [Cadmium Chloride results in increased abundance of Cadmium] which results in decreased expression of RSAD2 mRNA (PMID 37325564)
- [Cadmium Chloride results in increased abundance of Cadmium] which results in decreased expression of RSF1 mRNA (PMID 37325564)
- [Cadmium Chloride results in increased abundance of Cadmium] which results in increased expression of RSKR mRNA (PMID 37236586)
- [Cadmium Chloride results in increased abundance of Cadmium] which results in decreased expression of RSL1D1 mRNA (PMID 37236586)
- [Tetradecanoylphorbol Acetate co-treated with [Cadmium Chloride results in increased abundance of Cadmium]] affects the expression of RSPO3 mRNA (PMID 31904401)
- [Cadmium Chloride results in increased abundance of Cadmium] which results in decreased expression of RSRP1 mRNA (PMID 37325564)
- [Cadmium Chloride results in increased abundance of Cadmium] which results in increased expression of RSU1 mRNA (PMID 37236586)
- [Cadmium Chloride results in increased abundance of Cadmium] which results in increased expression of RTEL1 mRNA (PMID 28111341, 37236586)
- [Cadmium Chloride results in increased abundance of Cadmium] which results in decreased expression of RTF2 mRNA (PMID 37236586)
- [Cadmium Chloride results in increased abundance of Cadmium] which affects the expression of RTN3 mRNA (PMID 28111341)
- [Cadmium Chloride results in increased abundance of Cadmium] which results in increased expression of RTN4RL1 mRNA (PMID 37236586)
- [Tetradecanoylphorbol Acetate co-treated with [Cadmium Chloride results in increased abundance of Cadmium]] affects the expression of RTP4 mRNA (PMID 31904401)
- [Cadmium Chloride results in increased abundance of Cadmium] which results in increased expression of RUBCN mRNA (PMID 37236586)
- [Cadmium Chloride results in increased abundance of Cadmium] which results in increased expression of RUFY3 mRNA (PMID 37236586)
- [Cadmium Chloride results in increased abundance of Cadmium] which results in decreased expression of RUNDC1 mRNA (PMID 28111341)
- [Cadmium Chloride results in increased abundance of Cadmium] which results in decreased expression of RUNDC3A mRNA (PMID 37236586)
- [Cadmium Chloride results in increased abundance of Cadmium] which results in increased expression of RUNDC3A mRNA (PMID 28111341)
- [Cadmium Chloride results in increased abundance of Cadmium] which results in decreased expression of RUSC2 mRNA (PMID 37236586)
- [Cadmium Chloride results in increased abundance of Cadmium] which results in decreased expression of RUVBL1 mRNA (PMID 37236586)
- [Cadmium Chloride results in increased abundance of Cadmium] which results in decreased expression of RWDD2A mRNA (PMID 28111341)
- [Cadmium Chloride results in increased abundance of Cadmium] which results in decreased expression of RWDD3 mRNA (PMID 37236586)
- [Cadmium Chloride results in increased abundance of Cadmium] which results in increased expression of RXRG mRNA (PMID 37236586)
- [Cadmium Chloride results in increased abundance of Cadmium] which results in decreased expression of RXYLT1 mRNA (PMID 37236586)
- [Cadmium Chloride results in increased abundance of Cadmium] which results in increased expression of S100A1 mRNA (PMID 37236586)
- [Cadmium Chloride results in increased abundance of Cadmium] which results in increased expression of S100A16 mRNA (PMID 37236586)
- [Cadmium Chloride results in increased abundance of Cadmium] which results in increased expression of S100A8 mRNA (PMID 37325564)
- [Cadmium Chloride results in increased abundance of Cadmium] which results in decreased expression of S100G mRNA (PMID 37325564)
- [Cadmium Chloride results in increased abundance of Cadmium] which results in increased expression of S1PR1 mRNA (PMID 37236586)
- [Cadmium Chloride results in increased abundance of Cadmium] which results in decreased expression of SAA1 mRNA (PMID 37236586)
- [Cadmium Chloride results in increased abundance of Cadmium] which results in increased expression of SAC3D1 mRNA (PMID 37236586)
- [Cadmium Chloride results in increased abundance of Cadmium] which results in decreased expression of SACM1L mRNA (PMID 37236586)
- [Cadmium Chloride results in increased abundance of Cadmium] which results in decreased expression of SACS mRNA (PMID 37236586)
- [Cadmium Chloride results in increased abundance of Cadmium] which results in decreased expression of SAE1 mRNA (PMID 28111341)
- [Cadmium Chloride results in increased abundance of Cadmium] which results in increased expression of SAE1 mRNA (PMID 37236586)
- [Cadmium Chloride results in increased abundance of Cadmium] which results in decreased expression of SAFB mRNA (PMID 37236586, 37325564)
- [Cadmium Chloride results in increased abundance of Cadmium] which results in decreased expression of SALL1 mRNA (PMID 37236586)
- [Cadmium Chloride results in increased abundance of Cadmium] which results in increased expression of SAMD9L mRNA (PMID 37236586)
- [Cadmium Chloride results in increased abundance of Cadmium] which results in decreased expression of SAMTOR mRNA (PMID 37236586)
- [Cadmium Chloride results in increased abundance of Cadmium] which results in decreased expression of SAP130 mRNA (PMID 37236586)
- [Cadmium Chloride results in increased abundance of Cadmium] which results in increased expression of SAR1B mRNA (PMID 37325564)
- [Cadmium Chloride results in increased abundance of Cadmium] which results in decreased expression of SARS1 mRNA (PMID 37236586)
- [Cadmium Chloride results in increased abundance of Cadmium] which results in increased expression of SARS2 mRNA (PMID 37236586)
- [Cadmium Chloride results in increased abundance of Cadmium] which results in increased expression of SASH1 mRNA (PMID 37236586)
- [Cadmium Chloride results in increased abundance of Cadmium] which results in decreased expression of SASS6 mRNA (PMID 28111341)
- [Cadmium Chloride results in increased abundance of Cadmium] which results in decreased expression of SAT1 mRNA (PMID 37236586)
- [Cadmium Chloride results in increased abundance of Cadmium] which results in decreased expression of SAV1 mRNA (PMID 37236586)
- [Cadmium Chloride results in increased abundance of Cadmium] which affects the expression of SAYSD1 mRNA (PMID 37236586)
- [Cadmium Chloride results in increased abundance of Cadmium] which results in decreased expression of SBDS mRNA (PMID 37236586)
- [Cadmium Chloride results in increased abundance of Cadmium] which results in decreased expression of SBNO2 mRNA (PMID 37325564)
- [Cadmium Chloride results in increased abundance of Cadmium] which results in decreased expression of SCAF8 mRNA (PMID 37236586)
- [Cadmium Chloride results in increased abundance of Cadmium] which affects the expression of SCAMP3 mRNA (PMID 37236586)
- [Cadmium Chloride results in increased abundance of Cadmium] which results in increased expression of SCAND1 mRNA (PMID 28111341)
- [Cadmium Chloride results in increased abundance of Cadmium] which results in decreased expression of SCAPER mRNA (PMID 37236586)
- [Cadmium Chloride results in increased abundance of Cadmium] which results in decreased expression of SCARA5 mRNA (PMID 37236586)
- [Cadmium Chloride results in increased abundance of Cadmium] which results in increased expression of SCARA5 mRNA (PMID 37325564)
- [Cadmium Chloride results in increased abundance of Cadmium] which results in decreased expression of SCARNA2 mRNA (PMID 37236586)
- [Cadmium Chloride results in increased abundance of Cadmium] which results in increased expression of SCD1 mRNA (PMID 37325564, 38382403)
- [Cadmium Chloride results in increased abundance of Cadmium] which results in decreased expression of SCLT1 mRNA (PMID 37236586)
- [Cadmium Chloride results in increased abundance of Cadmium] which results in decreased expression of SCN4B mRNA (PMID 37236586)
- [Cadmium Chloride results in increased abundance of Cadmium] which results in increased expression of SCN5A mRNA (PMID 37325564)
- [Cadmium Chloride results in increased abundance of Cadmium] which results in increased expression of SCP2 mRNA (PMID 38382403)
- [Cadmium Chloride results in increased abundance of Cadmium] which results in increased expression of SCRIB mRNA (PMID 37236586)
- [Tetradecanoylphorbol Acetate co-treated with [Cadmium Chloride results in increased abundance of Cadmium]] affects the expression of SCRN1 mRNA (PMID 31904401)
- [Cadmium Chloride results in increased abundance of Cadmium] which results in increased expression of SCRN2 mRNA (PMID 37236586)
- [Cadmium Chloride results in increased abundance of Cadmium] which results in decreased expression of SCRN3 mRNA (PMID 37236586)
- [Cadmium Chloride results in increased abundance of Cadmium] which results in decreased expression of SCTR mRNA (PMID 37325564)
- [Cadmium Chloride results in increased abundance of Cadmium] which results in increased expression of SDAD1 mRNA (PMID 37325564)
- [Cadmium Chloride results in increased abundance of Cadmium] which results in increased expression of SDC1 mRNA (PMID 37325564)
- [Cadmium Chloride results in increased abundance of Cadmium] which results in increased expression of SDC3 mRNA (PMID 37236586)
- [Cadmium Chloride results in increased abundance of Cadmium] which results in increased expression of SDF2 mRNA (PMID 37236586)
- [Cadmium Chloride results in increased abundance of Cadmium] which results in decreased expression of SDHA mRNA (PMID 33038468)
- [Cadmium Chloride results in increased abundance of Cadmium] which results in increased oxidation of SDHA protein (PMID 30529385)
- [Cadmium Chloride results in increased abundance of Cadmium] which results in increased expression of SDHC mRNA (PMID 37236586)
- [Cadmium Chloride results in increased abundance of Cadmium] which results in decreased expression of SDK2 mRNA (PMID 37236586)
- [Cadmium Chloride results in increased abundance of Cadmium] which results in decreased expression of SDSL mRNA (PMID 37236586)
- [Cadmium Chloride results in increased abundance of Cadmium] which results in decreased expression of SEC14L2 mRNA (PMID 37236586)
- [Cadmium Chloride results in increased abundance of Cadmium] which results in decreased expression of SEC14L4 mRNA (PMID 37236586)
- [Cadmium Chloride results in increased abundance of Cadmium] which results in increased expression of SEC16B mRNA (PMID 37236586)
- [Cadmium Chloride results in increased abundance of Cadmium] which results in increased expression of SEC22A mRNA (PMID 37325564)
- [Cadmium Chloride results in increased abundance of Cadmium] which affects the expression of SEC24C mRNA (PMID 28111341)
- [Cadmium Chloride results in increased abundance of Cadmium] which results in decreased expression of SEC61A1 mRNA (PMID 37236586)
- [Cadmium Chloride results in increased abundance of Cadmium] which results in increased expression of SEC61B mRNA (PMID 37236586)
- [Cadmium Chloride results in increased abundance of Cadmium] which results in decreased expression of SEH1L mRNA (PMID 37236586)
- [Cadmium Chloride results in increased abundance of Cadmium] which results in increased expression of SELENOF mRNA (PMID 37325564)
- [Cadmium Chloride results in increased abundance of Cadmium] which results in increased expression of SELENOP mRNA (PMID 37325564)
- [Methylnitronitrosoguanidine co-treated with Cadmium Chloride] results in decreased expression of SELENOP mRNA (PMID 19840844)
- [Cadmium Chloride results in increased abundance of Cadmium] which results in increased expression of SELENOS mRNA (PMID 37236586)
- [Cadmium Chloride results in increased abundance of Cadmium] which affects the expression of SEMA3B mRNA (PMID 28111341)
- [Cadmium Chloride results in increased abundance of Cadmium] which results in increased expression of SEMA3C mRNA (PMID 36114956)
- [Cadmium Chloride results in increased abundance of Cadmium] which results in decreased expression of SEMA3D mRNA (PMID 37236586)
- [Cadmium Chloride results in increased abundance of Cadmium] which results in increased expression of SEMA3E mRNA (PMID 37325564)
- [Cadmium Chloride results in increased abundance of Cadmium] which results in increased expression of SEMA4D mRNA (PMID 37236586)
- [Cadmium Chloride results in increased abundance of Cadmium] which results in decreased expression of SEMA5B mRNA (PMID 37325564)
- [Cadmium Chloride results in increased abundance of Cadmium] which results in increased expression of SEMA6D mRNA (PMID 37236586)
- [Cadmium Chloride results in increased abundance of Cadmium] which results in decreased expression of SENP1 mRNA (PMID 37236586)
- [Cadmium Chloride results in increased abundance of Cadmium] which results in decreased expression of SENP3 mRNA (PMID 28111341)
- [Cadmium Chloride results in increased abundance of Cadmium] which results in decreased expression of SENP6 mRNA (PMID 37236586)
- [Cadmium Chloride results in increased abundance of Cadmium] which results in increased expression of SEPSECS mRNA (PMID 37236586)
- [Cadmium Chloride results in increased abundance of Cadmium] which results in increased expression of SEPTIN4 mRNA (PMID 28111341)
- [Cadmium Chloride results in increased abundance of Cadmium] which results in increased expression of SERHL mRNA (PMID 37236586)
- [Cadmium Chloride results in increased abundance of Cadmium] which results in increased expression of SERINC1 mRNA (PMID 37325564)
- [Cadmium Chloride results in increased abundance of Cadmium] which results in decreased expression of SERINC3 mRNA (PMID 37236586)
- [Cadmium Chloride results in increased abundance of Cadmium] which results in decreased expression of SERP1 mRNA (PMID 37236586)
- [Cadmium Chloride results in increased abundance of Cadmium] which results in decreased expression of SERPINA10 mRNA (PMID 28111341)
- [Cadmium Chloride results in increased abundance of Cadmium] which results in increased expression of SERPINA11 mRNA (PMID 37236586)
- [Cadmium Chloride results in increased abundance of Cadmium] which results in increased expression of SERPINA12 mRNA (PMID 37236586)
- [Cadmium Chloride results in increased abundance of Cadmium] which results in increased expression of SERPINA1C mRNA (PMID 37236586)
- [Cadmium Chloride results in increased abundance of Cadmium] which results in increased expression of SERPINA1E mRNA (PMID 37236586)
- [Cadmium Chloride results in increased abundance of Cadmium] which results in increased expression of SERPINA3C mRNA (PMID 37236586)
- [Cadmium Chloride results in increased abundance of Cadmium] which results in decreased expression of SERPINA3K mRNA (PMID 37236586)
- [Cadmium Chloride results in increased abundance of Cadmium] which results in decreased expression of SERPINA3M mRNA (PMID 37236586)
- [Cadmium Chloride results in increased abundance of Cadmium] which results in decreased expression of SERPINA3N mRNA (PMID 37236586)
- [Cadmium Chloride results in increased abundance of Cadmium] which results in increased expression of SERPINB8 mRNA (PMID 37236586)
- [Cadmium Chloride results in increased abundance of Cadmium] which results in increased expression of SERPINB9 mRNA (PMID 37236586)
- [Cadmium Chloride results in increased abundance of Cadmium] which results in increased expression of SERPINE1 mRNA (PMID 37236586, 37325564)
- [Cadmium Chloride results in increased abundance of Cadmium] which results in decreased expression of SERPINE2 mRNA (PMID 37236586)
- [Cadmium Chloride results in increased abundance of Cadmium] which results in decreased expression of SESN1 mRNA (PMID 37236586)
- [Cadmium Chloride results in increased abundance of Cadmium] which results in decreased expression of SESN2 mRNA (PMID 37236586)
- [Cadmium Chloride results in increased abundance of Cadmium] which results in decreased expression of SESTD1 mRNA (PMID 37236586)
- [Cadmium Chloride results in increased abundance of Cadmium] which results in increased expression of SET mRNA (PMID 28111341)
- [Cadmium Chloride results in increased abundance of Cadmium] which results in decreased expression of SETD2 mRNA (PMID 37236586)
- [Cadmium Chloride results in increased abundance of Cadmium] which results in increased expression of SETD5 mRNA (PMID 37236586)
- [Cadmium Chloride results in increased abundance of Cadmium] which results in decreased expression of SETD7 mRNA (PMID 37236586)
- [Cadmium Chloride results in increased abundance of Cadmium] which results in decreased expression of SETDB2 mRNA (PMID 37236586)
- [Cadmium Chloride results in increased abundance of Cadmium] which results in decreased expression of SETX mRNA (PMID 37236586)
- [Cadmium Chloride results in increased abundance of Cadmium] which results in decreased expression of SFI1 mRNA (PMID 37325564)
- [Cadmium Chloride results in increased abundance of Cadmium] which results in decreased expression of SFN mRNA (PMID 37325564)
- [Cadmium Chloride results in increased abundance of Cadmium] which results in decreased expression of SFR1 mRNA (PMID 37236586)
- [Tetradecanoylphorbol Acetate co-treated with [Cadmium Chloride results in increased abundance of Cadmium]] affects the expression of SFRP2 mRNA (PMID 31904401)
- [Cadmium Chloride results in increased abundance of Cadmium] which results in increased expression of SFT2D3 mRNA (PMID 37236586, 37325564)
- [Cadmium Chloride results in increased abundance of Cadmium] which results in increased expression of SFXN1 mRNA (PMID 37325564)
- [Cadmium Chloride results in increased abundance of Cadmium] which results in increased expression of SFXN5 mRNA (PMID 37236586)
- [Cadmium Chloride results in increased abundance of Cadmium] which results in decreased expression of SGCE mRNA (PMID 37236586)
- [Cadmium Chloride results in increased abundance of Cadmium] which results in decreased expression of SGK1 mRNA (PMID 37236586)
- [Cadmium Chloride results in increased abundance of Cadmium] which results in decreased expression of SGK2 mRNA (PMID 37236586)
- [Cadmium Chloride results in increased abundance of Cadmium] which results in increased expression of SGK2 mRNA (PMID 37236586)
- [Cadmium Chloride results in increased abundance of Cadmium] which results in increased expression of SGK3 mRNA (PMID 37325564)
- [Cadmium Chloride results in increased abundance of Cadmium] which results in decreased expression of SGMS1 mRNA (PMID 37236586)
- [Cadmium Chloride results in increased abundance of Cadmium] which results in decreased expression of SGO2A mRNA (PMID 37236586)
- [Cadmium Chloride results in increased abundance of Cadmium] which results in increased expression of SGPP1 mRNA (PMID 37325564)
- [Cadmium Chloride results in increased abundance of Cadmium] which results in decreased expression of SGSH mRNA (PMID 37236586)
- [Cadmium Chloride results in increased abundance of Cadmium] which results in increased expression of SGTA mRNA (PMID 37236586)
- [Cadmium Chloride results in increased abundance of Cadmium] which results in decreased expression of SH2B1 mRNA (PMID 37236586)
- [Cadmium Chloride results in increased abundance of Cadmium] which results in increased expression of SH2B2 mRNA (PMID 28111341)
- [Cadmium Chloride results in increased abundance of Cadmium] which affects the expression of SH2B3 mRNA (PMID 28111341)
- [Cadmium Chloride results in increased abundance of Cadmium] which results in increased expression of SH2D4B mRNA (PMID 37236586)
- [Cadmium Chloride results in increased abundance of Cadmium] which results in increased expression of SH3BP1 mRNA (PMID 37236586)
- [Cadmium Chloride results in increased abundance of Cadmium] which results in decreased expression of SH3BP5L mRNA (PMID 37325564)
- [Cadmium Chloride results in increased abundance of Cadmium] which results in increased expression of SH3D19 mRNA (PMID 37236586)
- [Cadmium Chloride results in increased abundance of Cadmium] which results in increased expression of SH3GLB1 mRNA (PMID 37236586)
- [Cadmium Chloride results in increased abundance of Cadmium] which results in decreased expression of SH3GLB2 mRNA (PMID 37236586)
- [Cadmium Chloride results in increased abundance of Cadmium] which results in decreased expression of SH3KBP1 mRNA (PMID 37236586)
- [Cadmium Chloride results in increased abundance of Cadmium] which results in decreased expression of SH3TC1 mRNA (PMID 37325564)
- [Cadmium Chloride results in increased abundance of Cadmium] which results in increased expression of SH3TC2 mRNA (PMID 37236586)
- [Cadmium Chloride results in increased abundance of Cadmium] which results in increased expression of SHANK1 mRNA (PMID 28111341)
- [Cadmium Chloride results in increased abundance of Cadmium] which results in decreased expression of SHANK2 mRNA (PMID 28111341)
- [Cadmium Chloride results in increased abundance of Cadmium] which results in increased expression of SHANK2 mRNA (PMID 37236586)
- [Cadmium Chloride results in increased abundance of Cadmium] which results in decreased expression of SHARPIN mRNA (PMID 37236586)
- [Cadmium Chloride results in increased abundance of Cadmium] which results in increased expression of SHC1 mRNA (PMID 28111341)
- [Cadmium Chloride results in increased abundance of Cadmium] which results in decreased expression of SHCBP1L mRNA (PMID 37236586)
- [Cadmium Chloride results in increased abundance of Cadmium] which results in decreased expression of SHF mRNA (PMID 37236586)
- [Cadmium Chloride results in increased abundance of Cadmium] which results in decreased expression of SHFL mRNA (PMID 37325564)
- [Cadmium Chloride results in increased abundance of Cadmium] which results in increased expression of SHFL mRNA (PMID 37236586)
- [Cadmium Chloride results in increased abundance of Cadmium] which results in increased expression of SHH mRNA (PMID 36114956)
- [Cadmium Chloride results in increased abundance of Cadmium] which results in increased expression of SHKBP1 mRNA (PMID 37236586)
- [Cadmium Chloride results in increased abundance of Cadmium] which results in decreased expression of SHLD1 mRNA (PMID 37236586)
- [Cadmium Chloride results in increased abundance of Cadmium] which results in increased expression of SHMT1 mRNA (PMID 37236586)
- [Cadmium Chloride results in increased abundance of Cadmium] which results in increased expression of SHMT2 mRNA (PMID 37236586)
- [Cadmium Chloride results in increased abundance of Cadmium] which results in decreased expression of SHOC2 mRNA (PMID 37236586)
- [Cadmium Chloride results in increased abundance of Cadmium] which results in increased expression of SHPRH mRNA (PMID 37236586)
- [Cadmium Chloride results in increased abundance of Cadmium] which results in increased expression of SHQ1 mRNA (PMID 37236586)
- [Cadmium Chloride results in increased abundance of Cadmium] which results in decreased expression of SHROOM1 mRNA (PMID 37236586)
